Reaction: (R)-carnitine [side 1] + 11Z,14Z,17Z-Eicosatrienoylcarnitine [side 2] = (R)-carnitine [side 2] + 11Z,14Z,17Z-Eicosatrienoylcarnitine [side 1]
Mass and charge balanced. Transport between compartments.
Compounds:
- (R)-carnitine (MNXM1105737; chebi:16347), C7H15NO3, charge 0, SMILES C[N+](C)(C)C[C@H](O)CC(=O)[O-]
- 11Z,14Z,17Z-Eicosatrienoylcarnitine (MNXM744511; biggM:M00011), C27H47NO4, charge 0, SMILES CC/C=C\C/C=C\C/C=C\CCCCCCCCCC(=O)OC(CC(=O)[O-])C[N+](C)(C)C

The same reaction in each source database:
- BiGG: L-Carnitine [cytosol] + 11Z,14Z,17Z-Eicosatrienoylcarnitine [mitochondrion] = L-Carnitine [mitochondrion] + 11Z,14Z,17Z-Eicosatrienoylcarnitine [cytosol]

Names: HMR 2734

Source identifiers: BiGG HMR_2734
MetaNetX MNXR158590
